Nwabugwu2013 - A Tumor-Immune Mathematical Model of CD4+ T Helper Cell (BioModels MODEL2007090001)

Organism: Homo sapiens
Publication: PMID 24110741
Annotated as: NCIT:C153548, GO:0071604, GO:0002424, NCIT:C12537, NCIT:C20453, NCIT:C15262, GO:0002419, NCIT:C12583

Its a mathematical model presenting the interaction between a growing tumor and immune system. Model involves tumor cells, dendritic cell, helper Tcells, regulatory Tcells, effector cells and certain cytokines (e.g. TGFbeta, IL10, IL2 ) produced by these cells. It represent a dynamic regulation of tumor production/killing by different immune cells and cytokines. Model is derived from Tessi-Roberton 2012.

Compartments: TumorMicroenv (size 1) NCIT:C94498

Species
- Source: symbol Pool; initial 1; fixed
- Tumorcells: initial 1; EFO:0000616
- Sink: initial 1; fixed
- shortlived_CD8_ETC: symbol sl_CD8_ETC; initial 0; BTO:0000289
- func_CD8_ETC: initial 1e-05; BTO:0000289
- shortlived_CD4_HTC: symbol sl_CD4_HTC; initial 0; BTO:0002417
- func_CD4_HTC: initial 0; BTO:0002417
- shortlived_TRegs: symbol sl_TRegs; initial 0; BTO:0004520
- unlicensed_DC: symbol ul_DC; initial 0; BTO:0002042
- licensed_DC: symbol l_DC; initial 1e-05; BTO:0002042. Concentration is in ng/ml
- func_TRegs: initial 0; BTO:0004520
- IL2: initial 0; UniProt P60568 IL2
- TGFb: initial 0; UniProt P01137 TGFB1
- IL10: initial 0; UniProt P22301 IL10
- MemTcell: symbol M; initial 1e+07; NCIT:C104082. Unit is number of Cells.
- MemHelperTcells: symbol Mh; initial 6e+06; NCIT:C12538. Unit is number of Cells and its 0.3 of M
- MemEffectorCells: symbol Me; initial 3e+06; NCIT:C126419. Unit is number of Cells and its 0.6 of M
- RegMemTcell: symbol Mr; initial 1e+06; NCIT:C104082. Unit is number of Cells and its 0.1 of M

Reactions
1. Tumor_Growth: Source => Tumorcells
   rate = MISC * equation_for_Tumor_Growth_1(P, Tumorcells, gamma, gamma1, m)
2. Tumor_Cell_Killing: Tumorcells => Sink
   modifiers: func_CD8_ETC (raises the rate), func_TRegs (lowers the rate), TGFb (lowers the rate)
   rate = MISC * equation_for_Tumor_Kill_1(S1, TGFb, Tx, func_CD8_ETC, func_TRegs, k2, k3, r0)
3. unlicensed_DC Production: Source => unlicensed_DC
   modifiers: IL10 (lowers the rate), func_TRegs (lowers the rate)
   rate = MISC * equation_for_unlicensed_DC_production_1(I1, IL10, R1, Tx, alpha, func_TRegs)
4. Dendritic Cell Licensing: unlicensed_DC => licensed_DC
   modifier: MemHelperTcells
   rate = MISC * equation_for_Dendritic_cell_licensing_1(Mh, lambda, ul_DC)
5. shortlived_TRegs Degradation: shortlived_TRegs => Sink
   rate = MISC * deltaA * sl_TRegs
6. IL2 Production: Source => IL2
   modifiers: shortlived_CD4_HTC (raises the rate), TGFb (lowers the rate), IL10 (lowers the rate)
   rate = MISC * equation_for_IL2_production_1(I2, IL10, S4, TGFb, pc, sl_CD4_HTC)
7. IL2 Degradation: IL2 => Sink
   rate = MISC * equation_for_IL2_Degradation_1(IL2, tc)
8. TGFb Production: Source => TGFb
   modifiers: func_TRegs (raises the rate), Tumorcells (raises the rate)
   rate = MISC * equation_for_TGF_beta_Production_1(Tx, func_TRegs, p1, p2)
9. TGFb Degradation: TGFb => Sink
   rate = MISC * equation_for_TGF_beta_Degradation_1(TGFb, ts)
10. IL10 Production: Source => IL10
   modifiers: func_TRegs (raises the rate), Tumorcells (raises the rate)
   rate = MISC * equation_for_IL10_production_1(Tx, func_TRegs, p3, p4)
11. IL10 Degradation: IL10 => Sink
   rate = MISC * equation_for_IL10_degradation_1(IL10, t1)
12. unlicensed_DC Degradation: unlicensed_DC => Sink
   rate = MISC * deltaU * ul_DC
13. licensed_DC Degradation: licensed_DC => Sink
   rate = MISC * deltaD * l_DC
14. shortlived_CD8_ETC Production: Source => shortlived_CD8_ETC
   modifiers: MemEffectorCells (raises the rate), MemTcell (lowers the rate), licensed_DC (raises the rate)
   rate = MISC * equation_for_short_lived_CD8_production_1(M, Me, alpha1, k4, l_DC)
   ETC= Effector T cells
15. shortlived_CD8_ETC Degradation: shortlived_CD8_ETC => Sink
   rate = MISC * deltaA * sl_CD8_ETC
16. func_CD8 ETC Production: Source => func_CD8_ETC
   modifiers: shortlived_CD8_ETC (raises the rate), IL2 (raises the rate), TGFb (lowers the rate)
   rate = MISC * equation_for_fully_functional_CD8_production_1(C1, IL2, S2, TGFb, alpha2, sl_CD8_ETC)
17. func_CD8 ETC Degradation: func_CD8_ETC => Sink
   rate = MISC * deltaE * func_CD8_ETC
18. shortlived_CD4_HTC Production: Source => shortlived_CD4_HTC
   modifiers: MemHelperTcells (raises the rate), MemTcell (lowers the rate), unlicensed_DC (raises the rate), licensed_DC (raises the rate)
   rate = MISC * equation_for_short_lived_CD4_HTC_production_1(M, Mh, alpha3, k4, l_DC, ul_DC)
19. shortlived_CD4_HTC Degradation: shortlived_CD4_HTC => Sink
   rate = MISC * deltaA * sl_CD4_HTC
20. func_CD4 HTC Production: Source => func_CD4_HTC
   modifiers: shortlived_CD4_HTC (raises the rate), IL2 (raises the rate), TGFb (lowers the rate)
   rate = MISC * equation_for_fully_functional_CD4_HTC_1(C1, IL2, S2, TGFb, alpha4, sl_CD4_HTC)
21. shortlived_TRegs Production: Source => shortlived_TRegs
   modifiers: RegMemTcell (raises the rate), MemTcell (lowers the rate), licensed_DC (raises the rate)
   rate = MISC * equation_for_short_lived_TReg_production_1(M, Mr, alpha5, k4, l_DC)
22. func_TRegs Production from CD4: func_CD4_HTC => func_TRegs
   modifiers: TGFb (raises the rate), func_CD4_HTC
   rate = MISC * equation_for_fully_functional_TRegs_production_by_CD4_HTC_1(S3, TGFb, alpha7, func_CD4_HTC)
23. func_CD4_HTC Degradation: func_CD4_HTC => Sink
   rate = MISC * deltaH * func_CD4_HTC
24. func_TRegs Degradation: func_TRegs => Sink
   rate = MISC * deltaR * func_TRegs
25. func_TRegs Production from sl_TRegs: Source => func_TRegs
   modifiers: IL2 (raises the rate), shortlived_TRegs (raises the rate)
   rate = MISC * equation_for_fully_functional_TRegs_production_by_sl_TRegs_1(C1, IL2, alpha6, sl_TRegs)

Rules and equations
- log_Tumor = ln(Tumorcells)
- gamma1 = gamma * T1^(m - 1)
- Tx = Tumorcells / (1 + (Tumorcells^(1 - n) / k1)^P)^(1 / P)
- log_effector = ln(func_CD8_ETC)
- log_Treg = ln(func_TRegs)
- Treg_origin_fraction_CD4 = func_TRegs_Production_from_CD4 / (func_TRegs_Production_from_CD4 + func_TRegs_Production_from_sl_TRegs)
- Treg_origin_fraction_Treg = func_TRegs_Production_from_sl_TRegs / (func_TRegs_Production_from_CD4 + func_TRegs_Production_from_sl_TRegs)

Functions
- equation_for_short_lived_TReg_production_1(M, Mr, alpha5, k4, l_DC) = alpha5 * Mr / (1 + k4 * M / l_DC)
- equation_for_Dendritic_cell_licensing_1(Mh, lambda, ul_DC) = lambda * ul_DC / (1 + ul_DC / Mh)
- equation_for_IL2_production_1(I2, IL10, S4, TGFb, pc, sl_CD4_HTC) = pc * sl_CD4_HTC / ((1 + TGFb / S4) * (1 + IL10 / I2))
- equation_for_IL2_Degradation_1(IL2, tc) = IL2 / tc
- equation_for_TGF_beta_Production_1(Tx, func_TRegs, p1, p2) = p1 * func_TRegs + p2 * Tx
- equation_for_TGF_beta_Degradation_1(TGFb, ts) = TGFb / ts
- equation_for_IL10_production_1(Tx, func_TRegs, p3, p4) = p3 * func_TRegs + p4 * Tx
- equation_for_IL10_degradation_1(IL10, t1) = IL10 / t1
- equation_for_short_lived_CD8_production_1(M, Me, alpha1, k4, l_DC) = alpha1 * Me / (1 + k4 * M / l_DC)
- equation_for_fully_functional_CD8_production_1(C1, IL2, S2, TGFb, alpha2, sl_CD8_ETC) = alpha2 * sl_CD8_ETC * IL2 / ((1 + TGFb / S2) * (C1 + IL2))
- equation_for_short_lived_CD4_HTC_production_1(M, Mh, alpha3, k4, l_DC, ul_DC) = alpha3 * Mh / (1 + k4 * M / (ul_DC + l_DC))
- equation_for_fully_functional_CD4_HTC_1(C1, IL2, S2, TGFb, alpha4, sl_CD4_HTC) = alpha4 * sl_CD4_HTC * IL2 / ((1 + TGFb / S2) * (C1 + IL2))
- equation_for_fully_functional_TRegs_production_by_CD4_HTC_1(S3, TGFb, alpha7, func_CD4_HTC) = alpha7 * func_CD4_HTC * TGFb / (S3 + TGFb)
- equation_for_fully_functional_TRegs_production_by_sl_TRegs_1(C1, IL2, alpha6, sl_TRegs) = alpha6 * sl_TRegs * IL2 / (C1 + IL2)
- equation_for_Tumor_Growth_1(P, Tumorcells, gamma, gamma1, m) = Tumorcells / ((1 / gamma1)^P + (Tumorcells^(1 - m) / gamma)^P)^(1 / P)
- equation_for_Tumor_Kill_1(S1, TGFb, Tx, func_CD8_ETC, func_TRegs, k2, k3, r0) = r0 * Tx / (1 + k2 * Tx / func_CD8_ETC) * 1 / ((1 + k3 * func_TRegs / func_CD8_ETC) * (1 + TGFb / S1))
- equation_for_unlicensed_DC_production_1(I1, IL10, R1, Tx, alpha, func_TRegs) = alpha * Tx / ((1 + IL10 / I1) * (1 + func_TRegs / R1))

Parameters
gamma = 333 1/ms; m = 0.5 1; k1 = 100 1; n = 0.6666 1; P = 3 1; deltaU = 0.14 1/ms; deltaD = 0.5 1/ms; deltaA = 0.2 1/ms; deltaE = 1 1/ms; deltaH = 0.1 1/ms; deltaR = 0.1 1/ms; k2 = 1.2 1
T1 = 1e+06; alpha = 6.31e-05 1/ms; r0 = 0.9 1/ms; k3 = 11 1; S1 = 3.5 pg/l; alpha1 = 23 1/ms; k4 = 0.33 1; lambda = 0.5 1/ms; I1 = 0.4 pg/l; alpha6 = 2.1 1/ms; alpha7 = 0.022 1/ms; C1 = 0.3 pg/l
S2 = 2.9 pg/l; S3 = 1.7 pg/l; pc = 1.7e-05; p1 = 1.8e-08; p2 = 1.1e-07; R1 = 2e+07; alpha2 = 16 1/ms; alpha3 = 9.9 1/ms; alpha4 = 1.9 1/ms; alpha5 = 5.1 1/ms; p3 = 1.4e-08; p4 = 1.3e-10
S4 = 0.9 pg/l; tc = 0.08 ks; ts = 0.07 ks; t1 = 0.05 ks; I2 = 0.75 pg/l